RPO26 (SGD:S000006391)
GO-CAM causal activity model. Organism: Saccharomyces cerevisiae S288C.

Annotated activities:
- RPO26 acts in transcription by RNA polymerase II [mutant phenotype: PMID 12697831]
- RPO26 acts in tRNA transcription by RNA polymerase III [direct assay: PMID 3905793]
- RPO26 acts in transcription by RNA polymerase I [direct assay: PMID 9837969]
- RPO26 acts in transcription by RNA polymerase III [mutant phenotype: PMID 12697831]
Other statements:
- RPO26 (contributes to DNA-directed RNA polymerase activity) [direct assay: PMID 3905793]
- RPO26 (contributes to DNA-directed RNA polymerase activity) [direct assay: PMID 8288647]
- RPO26 (contributes to DNA-directed RNA polymerase activity) [direct assay: PMID 9837969]
- RPO26 (contributes to RNA-directed RNA polymerase activity) [direct assay: PMID 18004386]
- RPO26 (part of RNA polymerase I complex) [direct assay: PMID 9837969]
- RPO26 (part of RNA polymerase II, core complex) [direct assay: PMID 2183013]
- RPO26 (part of RNA polymerase III complex) [direct assay: PMID 10611227]